Target: IL12RB2
Organism: Homo sapiens
Identifier: Q99665
Protein name: Interleukin-12 receptor subunit beta-2

Regulation collected from pathway and interaction resources:
- IL1B (Interleukin-1 beta) activates IL12RB2 [NCI-PID, Wang; PMID 10198225, 7528775, 7594594, 8943050, 9038232, 9454765]
- IL4 (Interleukin-4) inhibits IL12RB2 [NCI-PID, Wang; PMID 10198225, 7528775, 7594594, 8943050, 9038232, 9454765]
- IL12B (Interleukin-12 subunit beta) activates IL12RB2 [CellCall, CellTalkDB, DLRP, Fantom5, Guide2Pharma, HPMR, HPRD, InnateDB, Ramilowski2015, STRING, UniProt, Wang, connectomeDB2020, iTALK; PMID 1108605611940480, 11086056, 11940489, 8943050, 12]
- IL12A (Interleukin-12 subunit alpha) activates IL12RB2 [CellCall, CellTalkDB, DIP, DLRP, Guide2Pharma, HPMR, KEGG, Ramilowski2015, SIGNOR, STRING, UniProt, Wang, connectomeDB2020, iTALK; PMID 943050, 8943050, 11086056]
- JAK2 (Tyrosine-protein kinase JAK2) acts on IL12RB2 [HINT, HPRD, PhosphoPoint, Wang; PMID 10198225, 9038232]
- NOS2 (Nitric oxide synthase, inducible) activates IL12RB2 [NCI-PID, Wang; PMID 10320373, 8943050]
- IL23A (Interleukin-23 subunit alpha) acts on IL12RB2 [CellCall, CellTalkDB, UniProt; PMID 32196115]
- Signalling regulators without a cited paper, each inhibits IL12RB2: CBL, CBLB, CBLC, PTPN6, SOCS1, SOCS2, SOCS3, SOCS4, SOCS5, SOCS7 [Wang]
- Signalling regulators without a cited paper, each activates IL12RB2: STAT1 [Wang]
- AR (Androgen receptor) regulates transcription of IL12RB2 [HTRIdb; PMID 20610535]
- FOXP3 (Forkhead box protein P3) regulates transcription of IL12RB2 [HTRIdb; PMID 20554955]
- GATA3 (Trans-acting T-cell-specific transcription factor GATA-3) represses transcription of IL12RB2 [KEGG, PAZAR, TRRUST, DoRothEA confidence A; PMID 21632975]
- TRIM28 (Transcription intermediary factor 1-beta) regulates transcription of IL12RB2 [PAZAR; PMID 17542650]
- Transcription factors without a cited paper, each regulates transcription of IL12RB2: STAT1 [KEGG, PAZAR, DoRothEA confidence A]; TBX21 [KEGG, ReMap, DoRothEA confidence B]
- Binding partners, no direction known: IL12RB1 [HPRD, Wang; PMID 8943050]

Intercellular roles and location: cell surface, extracellular, plasma membrane transmembrane, receptor, transmembrane, transmembrane predicted